# Straboviridae thymidylate synthase
KEGG ortholog K27513

## Functional classification
* KEGG Orthology (KO) > Not Included in Pathway or Brite > Unclassified: genetic information processing > Viral proteins
